MNXR157707: Galactolipid galactosyltransferase(18:1(9Z)/16:1(9Z))

Reaction: 1,2-Diacyl-sn-glycerol(14:0/16:0) (MNXM1091498) + Digalactosyldiacylglycerol (1-(9Z)-octadecenoyl,2-(9Z)-hexadecenoyl, 18:1(9Z)/16:1(9Z)) (MNXM146384) = 1,2-Diacyl-3-O-galactosyl-sn-glycerol(14:0/16:0) (MNXM1093362) + Monogalactosyldiacylglycerol (1-(9Z)-octadecenoyl,2-(9Z)-hexadecenoyl, 18:1(9Z)/16:1(9Z)) (MNXM147159)
Not balanced or not checked.

The same reaction in each source database:
- BiGG GGGT_OLE_HDE_1_h (Galactolipid galactosyltransferase(18:1(9Z)/16:1(9Z))): Digalactosyldiacylglycerol (1-(9Z)-octadecenoyl,2-(9Z)-hexadecenoyl, 18:1(9Z)/16:1(9Z)) + 1,2-Diacyl-sn-glycerol(14:0/16:0) = Monogalactosyldiacylglycerol (1-(9Z)-octadecenoyl,2-(9Z)-hexadecenoyl, 18:1(9Z)/16:1(9Z)) + 1,2-Diacyl-3-O-galactosyl-sn-glycerol(14:0/16:0)
- BiGG GGGT_OLE_HDE_3_c (Galactolipid galactosyltransferase(18:1(9Z)/16:1(9Z))): Digalactosyldiacylglycerol (1-(9Z)-octadecenoyl,2-(9Z)-hexadecenoyl, 18:1(9Z)/16:1(9Z)) + 1,2-Diacyl-sn-glycerol(14:0/16:0) = Monogalactosyldiacylglycerol (1-(9Z)-octadecenoyl,2-(9Z)-hexadecenoyl, 18:1(9Z)/16:1(9Z)) + 1,2-Diacyl-3-O-galactosyl-sn-glycerol(14:0/16:0)
